A lipid-related gene of Danio rerio (LIPID MAPS Proteome Database).

GO function: phosphatidylinositol-3,5-bisphosphate binding (IBA); phosphatidylinositol-3-phosphate binding (IBA)
GO process: autophagic vacuole assembly (IBA)
Domains: WD40-repeat-containing domain; WD40/YVTN repeat-like-containing domain; WD40_repeat

The entry described above is wipi1, WD repeat domain, phosphoinositide interacting 1 (Danio rerio).